Benzoate: biotransformation pathway (enviPath, EAWAG-BBD)

Benzoate is a colorless or light yellow transparent liquid with very faint floral odor. It is an excellent solvent of synthetic musks and vanillin, and a fixative in bouguet perfumes. Benzoate is a common intermediate in the anaerobic metabolism of aromatic compounds, documented elsewhere in the UMBBD. Two branches for aerobic benzoate metabolism are dioxygenation to form catechol, found in some bacteria ([http://www.ncbi.nlm.nih.gov/pubmed/1938949|Harayama et al., 1991]), and monooxygenation to form protocatechuate, used mostly by fungi ([http://www.ncbi.nlm.nih.gov/pubmed/4026866|Sahasrabudhe et al., 1985]). Azoarcus evansii and some other bacteria use a third branch, starting with ligation with CoA to form benzoyl-CoA, and its monooxygenation to form the 2,3-epoxy compound. This is followed by hydrolysis of the epoxide, possibly with transient oxepin formation, to form 2,4-dehydroadipyl-CoA semialdehyde, and oxidation of this to 3,4-dehydroadipyl-CoA. This last compound is metabolized to succinyl-CoA and acetyl-CoA in several uncharacterized steps. This branch occurs in 4.5% of 649 bacteria whose genomes have been sequenced, compared to the 7% that contain the dioxygenase branch ([http://www.ncbi.nlm.nih.gov/pubmed/20452977|Rather et al., 2010]). 2-Chlorobenzoate and saccharin biodegradation is also included on this pathway map. 2-Chlorobenzene is used as a preservative for glues and paints and an intermediate in the manufacture of fungicides, dyes, pharmaceuticals and other organic chemicals. Saccharin, o-Benzosulfimide, is used as a flavoring agent and non-nutritive sweetener.